Organism: Homo sapiens

## Transport
Selenite: Extracellular Space => Cytoplasm; transporter in Cell Membrane

## Function
Acts as a zinc-influx transporter.

Enzyme or complex: Zinc transporter ZIP8 (SLC39A8, UniProt Q9C0K1)